Reaction: Methylacetylphosphonate (MNXM1137148) + DXP synthase (MNXM1137491) = Enzyme-ligand complex (MNXM162296)
Not balanced or not checked.

The same reaction in each source database:
- SABIO-RK: Methylacetylphosphonate + DXP synthase = Enzyme-ligand complex

Names: 1-deoxy-D-xylulose-5-phosphate synthase
EC numbers: 2.2.1.7 (1-deoxy-D-xylulose-5-phosphate synthase)
Source identifiers: SABIO-RK 15826
MetaNetX MNXR195207
